Acetyltransferase pyr8 (gene PYR8, UniProt Q4WLC8, HMDBP14146); also called Pyripyropene synthesis protein 8

Organism: Aspergillus fumigatus Af293
EC: 2.3.1.-
Specific function: Acetyltransferase; part of the gene cluster that mediates the biosynthesis of pyripyropene A, a specific human acyl-coenzyme A:cholesterol acyltransferase 2 inhibitor (PubMed:20861902). The first step of the pathway is the synthesis of nicotinyl-CoA from nicotinic acid by the nicotinic acid-CoA ligase pyr1 (PubMed:20861902). Nicotinyl-CoA is then a substrate of polyketide synthase pyr2 to produce 4-hydroxy-6-(3-pyridinyl)-2H-pyran-2-one (HPPO) which is further prenylated by the polyprenyl transferase pyr6 to yield farnesyl-HPPO (PubMed:20861902). The next steps consist of an epoxidation of farnesyl-HPPO to epoxyfarnesyl-HPPO by FAD-dependent monooxygenase pyr5 and a cyclization of the terpenoid portion by the terpene cyclase pyr4 to yield deacetyl-pyripyropene E (PubMed:20861902). The 2 cytochrome P450 monooxygenases pyr3 and pyr9, and the 2 acetyltransferases pyr7 and pyr8 are involved in the conversion of deacetyl-pyripyropene E into pyripyropene A through several cycles of oxidation and acetylation steps (PubMed:20861902). Pyr7 acetylates deacetyl-pyripyropene E to pyripyropene E which is oxidized to 11-deacetyl-pyripyropene O by pyr3, which is in turn acetylated into pyripyropene O by pyr8 (PubMed:21224862, PubMed:26019565). Pyripyropene O is then oxidized to deacetyl-pyripyropene A by pyr9 (PubMed:21224862). Deacetyl-pyripyropene A is finally acetylated to pyripyropene A by pyr8 (PubMed:26019565).
Domains: MBOAT_2 (PF13813)

Pathways
terpenoid biosynthesis

Associated metabolites
Pyripyropene A

Gene Ontology
Biological process: terpenoid biosynthetic process
Cellular component: integral to membrane
Molecular function: transferase activity, transferring acyl groups

References
PMID 16372009, PMID 8534106, PMID 18997389, PMID 19571395, PMID 21224862, PMID 26019565, PMID 20861902